Candidate Homo sapiens genes, from OCR of the figure and alias matching: CDK6, CDK4, EGFR, ERBB2, MAF, MTOR, ESR1, CDK2, PRB1, SP1, FOXA1, TFF1
Candidate Mus musculus genes, from OCR of the figure and alias matching: Cdk6, Cdk4, Egfr, Erbb2, Maf, pr, Mtor, Esr1, Cdk2, Sp1, Foxa1, Tff1

Caption: Resistance to CDK4/6 inhibitors: Indirect Cell Cycle Mechanism Bypass pathways of the cell cycle: mTOR activation is via phosphoinositide PI3K/AKT signaling. The PI3K/AKT/mTOR pathway regulate cell signal transduction, have extensive links with other bypasses, for example EMT and TGF-β pathway (, , –). High expression of AP-1 (–), FGFR amplification (–), loss of ER or PR (, , , ) expression drives cells to escape CDK4/6 inhibition and act as bypass pathways for the progression of the cell. Other mechanisms include EMT (, –), immune mechanisms (–) and autophagy directly or indirectly influence drug resistance shown in the figure (, –).
Paper: Breast Cancer Resistance to Cyclin-Dependent Kinases 4/6 Inhibitors: Intricacy of the Molecular Mechanisms. Bin Wang, et al. Front Oncol. 2021;11:651541. PMC8187902, F3
Pathway figure: Breast Cancer Resistance to Cyclin-Dependent Kinases 4/6 Inhibitors: Intricacy of the Molecular Mechanisms
